DCP2 (DCP2 decapping enzyme homolog (S. cerevisiae))
Signalling relations curated in SPIKE. Organism: Homo sapiens.

- Upstream: ATM regulates (effect not stated) DCP2 by phosphorylation [Matsuoka 2007, PMID 17525332]
- Interacts with: UPF2 (Y2H) [PMID 15231747]; DCP1A (Y2H) [PMID 12417715, 17145710]; ZFP36 (Y2H) [PMID 17145710]; EDC3 (Y2H) [PMID 17145710]; DCP1B (Y2H) [PMID 17145710]; UPF1 (Y2H) [PMID 12417715, 17145710]; PSMB1 (Y2H) [PMID 15231747]; EDC4 (Y2H) [PMID 15231747, 17145710]